Regulated entity: S1PR3
Type: protein
Organism: Homo sapiens
Identifier: Q99500
Protein name: Sphingosine 1-phosphate receptor 3

Curated causal relations that act on it:
1. sphingosine 1-phosphate (small molecule) up-regulates the activity of S1PR3 by chemical activation.
  Evidence (PMID 10617617; Rattus norvegicus): We observed that S1P treatment significantly increased proliferation of HTC4 hepatoma cells stably transfected with human S1P receptor Edg3 or Edg5, which was attributable to stimulation of cell growth and inhibition of apoptosis caused by serum starvation.
2. sphingosine 1-phosphate (small molecule) up-regulates S1PR3 by chemical activation.
  Evidence (PMID 16794003; Homo sapiens): The evidence suggests that s1p acting on s1p receptors coupled to gq
3. sphingosine 1-phosphate(1-) (small molecule) up-regulates the activity of S1PR3 by chemical activation.
  Evidence (PMID 31160049; Homo sapiens, HEK-293A cell; Ligand-GPCR dataset): Here we systematically quantified ligand-induced interactions between 148 GPCRs and all 11 unique G alpha subunit C-termini. For each receptor, we probed chimeric G alpha subunit activation via a transforming growth factor-alpha (TGF alpha) shedding response in HEK293 cells lacking endogenous Gq/11- and G12/13- signaling.   We defined positive coupling if any member of the subfamily scored LogRAi ≥ -1 and negative coupling if all of the members scored LogRAi < -1 (Figure 3A-B). ROC analysis gives AUC = 0.78 (Figure S4A) when considering high-confidence known coupling data and suggested a threshold of LogRAi ≥ -1.0 for defining true couplings.   The score associated to this interaction has a LogRAi ≥ -1.0.